Type: protein
Organism: Homo sapiens

Targets:
- [this protein] down-regulates BMP2 by binding. PMID 12700180
- [this protein] down-regulates BMP4 by binding. PMID 12700180
- [this protein] down-regulates the activity of BMP7 by binding. PMID 12478285
- [this protein] down-regulates the activity of BMPR1A by binding. PMID 12478285, PMID 22298955
- [this protein] down-regulates BMPR1A/1B/2 (complex) by binding. PMID 22298955, PMID 12478285
- [this protein] down-regulates the activity of BMPR1B by binding. PMID 22298955
- [this protein] down-regulates the activity of BMPR2 by binding; target in BMPR1A/1B/2. PMID 22298955, PMID 12478285
- [this protein] down-regulates the activity of GDF5 by binding. PMID 19956691, PMID 21976273

Regulator: NOG
Identifier: Q13253
Protein name: Noggin